Olfr603 (MGI:MGI:3030437)
Organism: Mus musculus
Type: Gene Ontology causal activity model

Annotated activities:
- Or52e19b acts causally upstream of or within G protein-coupled receptor signaling pathway [sequence alignment: PMID 14611657]
- Or52e19b acts causally upstream of or within sensory perception of smell [sequence alignment: PMID 14611657]
- Or52e19b has olfactory receptor activity [sequence alignment: PMID 14611657]
Other statements:
- Or52e19b (located in membrane) [sequence alignment: PMID 14611657]